SynGO synapse annotation of Lgi1
GO-CAM causal activity model. Organism: Mus musculus.
Rationale: Fig. 6, LGI1 is essential for AMPAR-mediated synaptic currents in the hippocampus. Literal: "we next examined whether loss of LGI1 affects AMPAR-mediated synaptic transmission in the hippocampus. Two methods were used to measure synaptic AMPAR function. First, we compared the AMPA/NMDA ratio in wild-type (LGI1+/+) and LGI1-/- mice. A clear reduction in this ratio was observed (Fig. 6A). This decrease could result from either a selective increase in NMDA synaptic currents or a selective decrease in AMPA synaptic currents. To distinguish between these alternatives, we recorded miniature excitatory postsynaptic currents (mEPSCs) in the presence of tetrodotoxin. Indeed, a significant decrease in the average amplitude of mEPSCs, but not frequency, was found (Fig. 6 C and D). Finally, we examined paired pulse ratio to determine whether the probability of transmitter release is changed in the LGI1-/- mice. No change in the paired pulse ratio was detected (Fig. 6B). These results indicate that the loss of LGI1 reduces AMPAR-mediated synaptic currents in the hippocampus.". Experimental description: The KO mice for LGI1 were used Literal from Supplementary M&M "Generation of Knockout Mice. All animal studies were reviewed and approved by the ethic committees at our institutions and were performed according to the institutional guidelines concerning the care and handling of experimental animals. For construction of the targeting vector, a 11.2 kb region containing exon 1-2 was subcloned from C57BL/6 BAC clone (RPCI-23-127G7) into pSP72 backbone vector (Promega) using a homologous recombination-based technique. The Neo cassette replaces 1.9 kb of the region including exon 1-2, resulting in the long homology arm (7.5 kb long) on the 5' side of exon 1 and the short homology arm (1.8 kb long) on the 3' side of exon 2. The targeting vector was linearized and electroporated into iTL BA1 hybrid (C57BL/6 ×129/SvEv) embryonic stem cells. ES cell clones with the targeted LGI1 locus were injected into C57BL/6 blastocysts by iTL Inc. The chimeras were crossed with C57BL/6 for germ line transmission."
Gene products: Lgi1

Annotated activities:
1. activity of Lgi1 [knockout, patch-clamp recording: PMID 20133599]
   part of: neurotransmitter receptor localization to postsynaptic specialization membrane (occurs in glutamatergic synapse (part of hippocampal formation)) [PMID 20133599]